Relations of Homo sapiens RNF11 in Comparative Toxicogenomics Database, through Pathway Commons

RNF11 is affected by Gold [PMID 25523186]; acrolein [PMID 32845096]; aflatoxin B1 [PMID 27153756]; all-trans-retinoic acid [PMID 23724009, 33167477]; benzo[a]pyrene [PMID 27901495, 30157460]; bortezomib [PMID 20977926]; cobalt dichloride [PMID 19376846]; copper(II) oxide [PMID 22077320]; copper(II) sulfate [PMID 19549813]; cyclosporin A [PMID 25562108]; doxorubicin [PMID 29803840]; ozone [PMID 32845096]; sodium arsenite [PMID 28589171]; sunitinib [PMID 31533062]; trichostatin A [PMID 28542535]; urethane [PMID 28818685].